Drug group: Cibenzoline
KEGG drug group DG00209

Class:
- Cardiovascular agent
- DG01653  Antiarrhythmics
- DG01652  Class I antiarrhythmic agent
- DG01649  Class Ia antiarrhythmic agent
- Metabolizing enzyme substrate
- DG01644  CYP2D6 substrate
- DG01633  CYP3A/CYP3A4 substrate
- DG02913  CYP3A4 substrate

Members:
- D03492  Cifenline (USAN); Cibenzoline (INN)
- D01455  Cifenline succinate (USAN); Cibenzoline succinate (JP19)  <JP>

Comment:
- ATC code: C01BG07
